MNXR153798: Oxidation of 1-OH-midazolam to 1,4-Dihydroxy-midazolam in hepatocytes

Reaction: 1-hydroxymidazolam (MNXM152046) + H(+) (MNXM1) + O2 (MNXM735438) + NADPH (MNXM738702) = NADP(+) (MNXM5) + 1',4-dihydroxymidazolam (MNXM747905) + H2O (WATER)
Mass and charge balanced.
Compounds:
- 1-hydroxymidazolam (MNXM152046; chebi:145330), C18H13ClFN3O, charge 0, SMILES OCC1=NC=C2CN=C(C3=CC=CC=C3F)C3=C(C=CC(Cl)=C3)N21
- H(+) (MNXM1; mnx:PROTON), H, charge 1, SMILES [H+]
- O2 (MNXM735438; chebi:15379), O2, charge 0, SMILES O=O
- NADPH (MNXM738702; chebi:57783), C21H26N7O17P3, charge -4, SMILES NC(=O)C1=CN([C@@H]2O[C@H](COP(=O)([O-])OP(=O)([O-])OC[C@H]3O[C@@H](N4C=NC5=C4N=CN=C5N)[C@H](OP(=O)([O-])[O-])[C@@H]3O)[C@@H](O)[C@H]2O)C=CC1
- NADP(+) (MNXM5; chebi:58349), C21H25N7O17P3, charge -3, SMILES NC(=O)C1=CC=C[N+]([C@@H]2O[C@H](COP(=O)([O-])OP(=O)([O-])OC[C@H]3O[C@@H](N4C=NC5=C4N=CN=C5N)[C@H](OP(=O)([O-])[O-])[C@@H]3O)[C@@H](O)[C@H]2O)=C1
- 1',4-dihydroxymidazolam (MNXM747905; chebi:145332), C18H13ClFN3O2, charge 0, SMILES OCC1=NC=C2C(O)N=C(C3=CC=CC=C3F)C3=C(C=CC(Cl)=C3)N21
- H2O (WATER; mnx:WATER), H2O, charge 0, SMILES [H]O[H]

The same reaction in each source database:
- BiGG 14HMDZhr (Oxidation of 1-OH-midazolam to 1,4-Dihydroxy-midazolam in hepatocytes): H2O H2O + Nicotinamide adenine dinucleotide phosphate + 1,4-Dihydroxy-midazolam = H+ + Nicotinamide adenine dinucleotide phosphate - reduced + O2 O2 + 1'-OH-midazolam
- VMH 14HMDZhr: O2 + h + Nicotinamide adenine dinucleotide phosphate - reduced + 1-OH-midazolam => Water + Nicotinamide adenine dinucleotide phosphate + 1,4-Dihydroxy-midazolam
